AMPK signaling
Organism: Bos taurus. WikiPathways WP3154.
This pathway was inferred from Homo sapiens pathway WP1403 with a 95.0% conversion rate.
Classified as: ATP biosynthetic pathway; adenosine monophosphate-activated protein kinase (AMPK) signaling pathway

AMPK signaling pathway, a fuel sensor and regulator, promotes ATP-producing and inhibits ATP-consuming pathways in various tissues. AMPK is a heterotrimer composed of alpha-catalytic and beta and gamma-regulatory subunits. Humans and rodents have two alpha and beta and three gamma isoforms; some genes are subject to alternative splicing increasing the range of possible heterotrimer combinations. Cellular stresses that inhibit ATP production or increase its consumption change the AMP:ATP ratio and activate the pathway. AMPK activation by AMP is not completely understood; the current model states that binding of AMP to the gamma subunit leads to conformational changes that allosterically activate AMPK and render phosphorylated-Thr172 unavailable for inhibitory dephosphorylation. ATP antagonizes the effect of AMP; both AMP and ATP bind in a mutually exclusive manner to the Bateman (CBS) domains of the gamma subunit. The upstream kinase, known as Lkb1, is a complex of one catalytic and two regulatory subunits; Lkb1 is believed to be 'constitutively active'. In certain cell types, Thr172 can be phosphorylated by calmodulin-dependent protein kinase kinases (CAmKK), in turn activated by calcium. A well known role of AMPK is in the regulation of lipid metabolism; it stimulates fatty acids oxidation and inhibits their synthesis. Phosphorylation by AMPK inhibits acetyl-CoA carboxylase (ACC) and results in reduced levels of malonyl-CoA product. Malonyl CoA is a substrate in the de novo synthesis of fatty acids and fatty acids elongation. Importantly, it is also an inhibitor of the carnitine palmitoyl transferase I, required for the transfer of primed cytosolic fatty acids into the mitochondrion where they can undergo degradative beta-oxidation. AMPK inhibits mTOR signaling pathway by activating Tsc2 and downstream of Tsc2 by inhibiting Raptor component of mTOR complex 1 [note that this effect is opposite to Tsc2 phosphorylation and inactivation by PI3K-Akt signaling downstream of insulin]. AMPK is also involved in promoting glucose uptake and utilization and integrates adipokynes and hormonal signals in both the hypothalamus and the periphery with potential impact on energy expenditure and uptake by molecular mechanisms that remain to be established. Due to its roles in fuel regulation, the AMPK pathway is regarded as a potential therapeutic target for diabetes type II, obesity and metabolic syndrome. As a note, drugs used in the treatment of insulin resistance and diabetes can activate AMPK.

AMP-activated protein kinase (AMPK) plays a key role as a master regulator of cellular energy homeostasis. The kinase is activated in response to stresses that deplete cellular ATP supplies such as low glucose, hypoxia, ischemia and heat shock. It exists as a heterotrimeric complex composed of a catalytic α subunit and regulatory β and γ subunits. Binding of AMP to the γ subunit allosterically activates the complex, making it a more attractive substrate for its major upstream AMPK kinase, LKB1. Several studies indicate that signaling through adiponectin, leptin and CAMKKβ may also be important in activating AMPK.

As a cellular energy sensor responding to low ATP levels, AMPK activation positively regulates signaling pathways that replenish cellular ATP supplies. For example, activation of AMPK enhances both the transcription and translocation of GLUT4, resulting in an increase in insulin-stimulated glucose uptake. In addition, it also stimulates catabolic processes such as fatty acid oxidation and glycolysis via inhibition of ACC and activation of PFK2. AMPK negatively regulates several proteins central to ATP consuming processes such as TORC2, glycogen synthase, SREBP-1 and TSC2, resulting in the downregulation or inhibition of gluconeogenesis, glycogen, lipid and protein synthesis. Due to its role as a central regulator of both lipid and glucose metabolism, AMPK is considered to be a key therapeutic target for the treatment of obesity, type II diabetes mellitus, and cancer.

Steps of the pathway (the order is not curated; it follows the arrows of the diagram):
1. Low glucose, Hypoxia, Ischemia, Heat shock -> / (ATP:AMP complex)
2. / (ATP:AMP complex) -> PRKAG3:PRKAA1:PRKAG2:PRKAG1:PRKAB2:PRKAB1:PRKAA2 complex
3. PRKAG3:PRKAA1:PRKAG2:PRKAG1:PRKAB2:PRKAB1:PRKAA2 complex -> GLUT4 vesicle
4. PRKAG3:PRKAA1:PRKAG2:PRKAG1:PRKAB2:PRKAB1:PRKAA2 complex -> (TSC2, TSC1) (PMID 14651849, 15661536)
5. PRKAG3:PRKAA1:PRKAG2:PRKAG1:PRKAB2:PRKAB1:PRKAA2 complex -> SLC2A4RG + MEF2B (PMID 16105857, 19596898)
6. PRKAG3:PRKAA1:PRKAG2:PRKAG1:PRKAB2:PRKAB1:PRKAA2 complex -| RPTOR (PMID 19245654)
7. PRKAG3:PRKAA1:PRKAG2:PRKAG1:PRKAB2:PRKAB1:PRKAA2 complex -| PIK3C3 (PMID 18328803)
8. PRKAG3:PRKAA1:PRKAG2:PRKAG1:PRKAB2:PRKAB1:PRKAA2 complex -> EEF2K
9. PRKAG3:PRKAA1:PRKAG2:PRKAG1:PRKAB2:PRKAB1:PRKAA2 complex -| (GYS1, GYS2) (PMID 2567185, 12502487)
10. PRKAG3:PRKAA1:PRKAG2:PRKAG1:PRKAB2:PRKAB1:PRKAA2 complex -| ELAVL1
11. PRKAG3:PRKAA1:PRKAG2:PRKAG1:PRKAB2:PRKAB1:PRKAA2 complex -> TP53
12. PRKAG3:PRKAA1:PRKAG2:PRKAG1:PRKAB2:PRKAB1:PRKAA2 complex -> PFKFB3 (PMID 11069105, 12392881)
13. PRKAG3:PRKAA1:PRKAG2:PRKAG1:PRKAB2:PRKAB1:PRKAA2 complex -| Torc2 (PMID 16479585, 19098422)
14. PRKAG3:PRKAA1:PRKAG2:PRKAG1:PRKAB2:PRKAB1:PRKAA2 complex -| HMGCR
15. PRKAG3:PRKAA1:PRKAG2:PRKAG1:PRKAB2:PRKAB1:PRKAA2 complex -| HSL (LIPE)
16. PRKAG3:PRKAA1:PRKAG2:PRKAG1:PRKAB2:PRKAB1:PRKAA2 complex -| (ACC1, ACACB (UNG))
17. PRKAG3:PRKAA1:PRKAG2:PRKAG1:PRKAB2:PRKAB1:PRKAA2 complex -| SREBF1
18. PRKAG3:PRKAA1:PRKAG2:PRKAG1:PRKAB2:PRKAB1:PRKAA2 complex -| HNF4A (PMID 12740371)
19. (TSC2, TSC1) -| MTOR
20. PIK3C3 -> MTOR (dashed line)
21. PIK3C3 -> (RPS6KB1, RPS6KB2) (dashed line)
22. (RPS6KB1, RPS6KB2) -> Protein synthesis
23. EEF2K -| EEF2
24. (GYS1, GYS2) -> Glycogensynthesis
25. ELAVL1 -> (CCNA2, CCNA1)
26. ELAVL1 -> CDKN1A
27. ELAVL1 -> CCNB1
28. PFKFB3 -> [Glycolysis]
29. Torc2 -> PPARGC1B (PMID 16364253)
30. PPARGC1B -> [Gluconeogenesis]
31. HMGCR -> Sterol/Isoprenoid Synthesis
32. HSL (LIPE) -> Lipolysis
33. (ACC1, ACACB (UNG)) -> Malonyl-CoA
34. Malonyl-CoA -| (CPT1B, CPT1A, CPT1C)
35. (CPT1B, CPT1A, CPT1C) -> [Fatty Acid Oxidation]
36. SREBF1 -> FASN
37. FASN -> Hepatic Fatty Acid and VLDL Synthesis
38. HNF4A -> Hepatic Fatty Acid and VLDL Synthesis
39. Metformin -> / (ATP:AMP complex)
40. ADIPOQ -> PRKAG3:PRKAA1:PRKAG2:PRKAG1:PRKAB2:PRKAB1:PRKAA2 complex (with (ADIPOR2, ADIPOR1))
41. OB (LEP) -> BRAIN
42. OB (LEP) -> PRKAG3:PRKAA1:PRKAG2:PRKAG1:PRKAB2:PRKAB1:PRKAA2 complex (with OB-R (LEPR))
43. BRAIN => (ADRA1B, ADRA1A)
44. Glucose <-> GLUT4 vesicle (with SLC2A4; dashed line)
45. INS -> PIK3R3:PIK3R1:PIK3CB:PIK3CA:PIK3CG:PIK3CD:PIK3R2 complex (with IR-A (INSR))
46. PIK3R3:PIK3R1:PIK3CB:PIK3CA:PIK3CG:PIK3CD:PIK3R2 complex -> AKT1
47. PLCB1 -> Calcium
48. Calcium -> (CAMKK2, CAMKK1)
49. (CAMKK2, CAMKK1) -> PRKAG3:PRKAA1:PRKAG2:PRKAG1:PRKAB2:PRKAB1:PRKAA2 complex
50. STRADA:STRADB:STK11:CAB39 complex -> PRKAG3:PRKAA1:PRKAG2:PRKAG1:PRKAB2:PRKAB1:PRKAA2 complex
51. cAMP -> (PRKACB, PRKACG)
52. (PRKACB, PRKACG) -> PRKAG3:PRKAA1:PRKAG2:PRKAG1:PRKAB2:PRKAB1:PRKAA2 complex
53. (AKT2, AKT1) -| PRKAG3:PRKAA1:PRKAG2:PRKAG1:PRKAB2:PRKAB1:PRKAA2 complex (PMID 16027121)
54. (AKT2, AKT1) -> MTOR:RPTOR complex
55. MTOR:RPTOR complex -> (RPS6KB1, RPS6KB2)
56. MTOR:RPTOR complex -| EIF4EBP1 (PMID 9472019)
57. EIF4EBP1 -| Protein synthesis
58. (MEF2B, SLC2A4RG) -> GLUT4 Gene Expression

Gene products (66): TP53, HMGCR, ADRA1B, INS, ELAVL1, CCNA2, CCNA1, CDKN1A, CCNB1, ADRA1A, AKT2, PIK3R3, CAMKK2, ADIPOR2, RPS6KB1, EIF4EBP1, PRKAG3, GYS1, TSC2, PRKAA1, AKT1, LEP, SREBF1, INSR, PIK3C3, PRKAG2, MTOR, PRKAG1, PIK3R1, STRADA, PRKAB2, TSC1, PIK3CB, PIK3CA, STRADB, ADIPOR1, PPARGC1B, LIPE, PRKAB1, PLCB1, MEF2B, EEF2K, CPT1B, SLC2A4, FASN, RPS6KB2, CPT1A, Torc2, HNF4A, LEPR, PFKFB3, PIK3CG, SLC2A4RG, GYS2, CAMKK1, STK11, EEF2, CAB39, CPT1C, PRKACB, PIK3CD, PRKAA2, RPTOR, PIK3R2, ADIPOQ, UNG

Small molecules: Metformin, Glucose, cAMP, ATP, Calcium, AMP, Malonyl-CoA

Linked pathways: Glycolysis; Gluconeogenesis; Fatty Acid Oxidation
Diagram labels: PI3 kinase; GLUT4 translocation; AMP kinase
References:
- Holmes BF et al. (2005) Regulation of muscle GLUT4 enhancer factor and myocyte enhancer factor 2 by AMP-activated protein kinase. Am J Physiol Endocrinol Metab. PMID 16105857
- Murgia M et al. (2009) Multiple signalling pathways redundantly control glucose transporter GLUT4 gene transcription in skeletal muscle. J Physiol. PMID 19596898
- Carling D et al. (1989) The substrate and sequence specificity of the AMP-activated protein kinase. Phosphorylation of glycogen synthase and phosphorylase kinase. Biochim Biophys Acta. PMID 2567185
- Halse R et al. (2003) Regulation of glycogen synthase by glucose and glycogen: a possible role for AMP-activated protein kinase. Diabetes. PMID 12502487
- Cheng A et al. (2006) More TORC for the gluconeogenic engine. Bioessays. PMID 16479585
- Fu A et al. (2008) Using kinomics to delineate signaling pathways: control of CRTC2/TORC2 by the AMPK family. Cell Cycle. PMID 19098422
- Lee WJ et al. (2006) AMPK activation increases fatty acid oxidation in skeletal muscle by activating PPARalpha and PGC-1. Biochem Biophys Res Commun. PMID 16364253
- Marsin AS et al. (2000) Phosphorylation and activation of heart PFK-2 by AMPK has a role in the stimulation of glycolysis during ischaemia. Curr Biol. PMID 11069105
- Hue L et al. (2002) Insulin and ischemia stimulate glycolysis by acting on the same targets through different and opposing signaling pathways. J Mol Cell Cardiol. PMID 12392881
- Inoki K et al. (2003) TSC2 mediates cellular energy response to control cell growth and survival. Cell. PMID 14651849
- Findlay GM et al. (2005) TSC1-2 tumour suppressor and regulation of mTOR signalling: linking cell growth and proliferation? Curr Opin Genet Dev. PMID 15661536
- Hahn-Windgassen A et al. (2005) Akt activates the mammalian target of rapamycin by regulating cellular ATP level and AMPK activity. J Biol Chem. PMID 16027121
- Hong YH et al. (2003) AMP-activated protein kinase regulates HNF4alpha transcriptional activity by inhibiting dimer formation and decreasing protein stability. J Biol Chem. PMID 12740371
- Gingras AC et al. (1998) 4E-BP1, a repressor of mRNA translation, is phosphorylated and inactivated by the Akt(PKB) signaling pathway. Genes Dev. PMID 9472019
- Viana R et al. (2008) Role of AMP-activated protein kinase in autophagy and proteasome function. Biochem Biophys Res Commun. PMID 18328803
- Shaw RJ (2009) LKB1 and AMP-activated protein kinase control of mTOR signalling and growth. Acta Physiol (Oxf). PMID 19245654